Organism: Oryza sativa Japonica Group
EC: 3.4.-.-
Specific function: Seed storage protein (Probable). Globulin-like protein that acts as zinc metalloprotease. Cleaves specifically between Leu-15 and Tyr-16 of insulin B chain, and Gln-1 and Leu-2 of neurotensin (NT) peptide in vitro. May play a role as an initiating endopeptidase in germinating seeds (By similarity).
Domains: Cupin_1 (PF00190)

## Associated metabolites
Neurotensin

## Gene Ontology
Cellular component: extracellular region
Molecular function: metal ion binding; metallopeptidase activity; nutrient reservoir activity; IgE binding

## References
PMID 23763241, PMID 16109971, PMID 16100779, PMID 18089549, PMID 24280374, PMID 12869764, PMID 21300107

Protein: Cupincin (gene (REFSEQ) GLOBULIN-1 S ALLELE, UniProt Q852L2, HMDBP13984); also called 52 kDa globulin-like protein